Compound: Piperazine adipate
KEGG compound C13811

[Properties]
* Formula: C6H10O4. C4H10N2
* Exact mass: 232.1423
* Mol weight: 232.28

[Comment]
* Same as: D02145

[Cross-references]
* CAS: 142-88-1
* PubChem: 854056
* NIKKAJI: J237.426I
